MNXR196773: D-tagatose 3-epimerase

Reaction: keto-D-tagatose (MNXM1364100) = keto-D-sorbose (MNXM5703)
Mass and charge balanced.
Compounds:
- keto-D-tagatose (MNXM1364100; chebi:47693), C6H12O6, charge 0, SMILES O=C(CO)[C@@H](O)[C@@H](O)[C@H](O)CO
- keto-D-sorbose (MNXM5703; chebi:13022), C6H12O6, charge 0, SMILES O=C(CO)[C@H](O)[C@@H](O)[C@H](O)CO
EC numbers: 5.1.3.31 (D-tagatose 3-epimerase)

The same reaction in each source database:
- MetaCyc RXN-14364: keto-D-tagatose = keto-D-sorbose
- Rhea 43048: keto-D-tagatose = keto-D-sorbose
